GSK-3 Inhibition Potentiates the Synaptogenic and Antidepressant-Like Effects of Subthreshold Doses of Ketamine.
GSK-3 Inhibition Potentiates the Synaptogenic and Antidepressant-Like Effects of Subthreshold Doses of Ketamine. Rong-Jian Liu, et al. Neuropsychopharmacology. 2013 Oct;38(11):2268-2277. PMC3773678, F7

This schematic depicts how low-dose ketamine and lithium can work in concert by activating mammalian target of rapamycin (mTOR) complex 1 (mTORC1) signaling and inhibiting of glycogen synthase kinase-3β kGSK-3 β to produce robust synaptogenic and antidepressant effects equivalent to a higher effective dose alone. GSK-3 is seen acting both upstream and downstream of the BDNF/Akt/mTOR dendritic protein translation pathway. Upstream, lithium reduces GSK-3 tonic inhibitory influences upon Akt/mTORC1 signaling. Downstream from mTOR lithium is shown to reduce GSK-3-mediated long-term depression (LTD)-like synaptic deconsolidation or synaptosis. ERK, extracellular signal-regulated kinase. Blue arrows, activation; red bars, inhibition.
